Pathway figure: Proteomic findings in NFPAs suggesting associations with invasiveness and progression
Paper: Proteomic insights into the invasiveness and tumor progression of non‐functioning pituitary adenomas: A scoping review. Thomas Skoglund, et al. J Neuroendocrinol. 2026 Mar 07;38(3). PMC12967709, F3

Caption: Proteomic findings in NFPAs suggesting associations with invasiveness and progression. Molecules are presented according to the nomenclature used in the original studies. When a protein name was reported, it is shown unchanged. When only a gene name was provided, the corresponding protein name is shown first, followed by the italicized gene symbol in parentheses; PTMs are shown in regular font within parantheses. Proteins are positioned according to their predominant subcellular localization, not based on experimentally verified localization data. Superscript letters denote putative pathway or biological process connections. Findings should be interpreted with caution, given the limited size and heterogeneity of the studies and the absence of independent validation
